Organism: Homo sapiens
Source: CollecTRI2
Regulator class: candidate transcription cofactor
Content: signed links from curated resources and from text mining of abstracts (ExTRI2); counts in brackets are statements of an increase or a decrease

Activated targets (32):
- JUN (Jun proto-oncogene, AP-1 transcription factor subunit): ExTRI2; PMID 30106127
- PRKCE (protein kinase C epsilon): ExTRI2; PMID 11078882
- PRKCG (protein kinase C gamma): ExTRI2; PMID 11078882
- MAP1LC3B (microtubule associated protein 1 light chain 3 beta): ExTRI2; PMID 26848537
- PTGS2 (prostaglandin-endoperoxide synthase 2): ExTRI2 (2 up, 0 down); PMID 29867151
- AKT3 (AKT serine/threonine kinase 3): ExTRI2 (2 up, 0 down); PMID 10092583, 9512493
- PRRT2 (proline rich transmembrane protein 2): ExTRI2; PMID 10074427
- PKN2 (protein kinase N2): ExTRI2 (2 up, 0 down); PMID 10226025, 10764742, 11078882
- PRKCA (protein kinase C alpha): ExTRI2; PMID 11078882
- WNK1 (WNK lysine deficient protein kinase 1): ExTRI2; PMID 29563998
- MYC (MYC proto-oncogene, bHLH transcription factor): ExTRI2 (2 up, 0 down); PMID 25269480, 14500370, 27002159
- PPARG (peroxisome proliferator activated receptor gamma): ExTRI2; PMID 16150867
- C8orf44-SGK3 (C8orf44-SGK3 readthrough): ExTRI2; PMID 32926495
- PKN1 (protein kinase N1): ExTRI2; PMID 11078882
- MTOR (mechanistic target of rapamycin kinase): ExTRI2 (2 up, 1 down); PMID 35394102, 20133737, 23893244
- RPS6KB1 (ribosomal protein S6 kinase B1): ExTRI2 (3 up, 0 down); PMID 37840379, 34353330, 10567431, 12169624
- VIM (vimentin): ExTRI2; PMID 30465826
- FN1 (fibronectin 1): ExTRI2 (2 up, 0 down); PMID 18559349
- MIR147A (microRNA 147a): ExTRI2; PMID 36698722
- GSK3B (glycogen synthase kinase 3 beta): ExTRI2 (2 up, 0 down); PMID 35394102, 20133737
- CTNNB1 (catenin beta 1): ExTRI2; PMID 14500370
- RPS6KB2 (ribosomal protein S6 kinase B2): ExTRI2; PMID 11733037
- RPS6KA3 (ribosomal protein S6 kinase A3): ExTRI2 (2 up, 0 down); PMID 25269480, 29287939, 37840379, 35328342, 28439875
- AKT1 (AKT serine/threonine kinase 1): ExTRI2 (19 up, 1 down); PMID 25269480, 19531564, 28333136, 37840379, 30465826, 12147684, 34353330, 34278744 and 15 more
- PTK2B (protein tyrosine kinase 2 beta): ExTRI2 (8 up, 0 down); PMID 34353330, 10191262, 10373555, 12006370, 17407381, 25271362, 10074427, 24044887 and 3 more
- PRKCZ (protein kinase C zeta): ExTRI2 (5 up, 0 down); PMID 11078882, 19531564, 10764742, 12485998, 11141077
- PRKCD (protein kinase C delta): ExTRI2; PMID 11078882
- AKT2 (AKT serine/threonine kinase 2): ExTRI2; PMID 9512493
- GSK3A (glycogen synthase kinase 3 alpha): ExTRI2; PMID 12006370
- JUNB (JunB proto-oncogene, AP-1 transcription factor subunit): ExTRI2 (3 up, 0 down); PMID 26318166
- SGK1 (serum/glucocorticoid regulated kinase 1): ExTRI2 (6 up, 0 down); PMID 10191262, 10074427, 32926495, 11707620
- AGR2 (anterior gradient 2, protein disulphide isomerase family member): ExTRI2; PMID 23354592

Repressed targets (6):
- CAV1 (caveolin 1): ExTRI2; PMID 14500370
- MAP3K5 (mitogen-activated protein kinase kinase kinase 5): ExTRI2; PMID 19920149
- CFL1 (cofilin 1): ExTRI2; PMID 25828099
- RHOA (ras homolog family member A): ExTRI2; PMID 34497151
- DNMT1 (DNA methyltransferase 1): ExTRI2 (1 up, 3 down); PMID 28840963
- CDKN1A (cyclin dependent kinase inhibitor 1A): ExTRI2 (1 up, 1 down); PMID 12485998, 26297548

Targets with no sign in the literature, given a positive sign by the database's default rules (4):
- IRF4 (interferon regulatory factor 4): ExTRI2; PMID 25269480
- LPL (lipoprotein lipase): ExTRI2; PMID 16150867
- MAPK14 (mitogen-activated protein kinase 14): ExTRI2; PMID 29061447
- NHERF2 (NHERF family PDZ scaffold protein 2): ExTRI2; PMID 12387817

Regulator: PDPK1 (3-phosphoinositide dependent protein kinase 1)
